Pathway figure: Essential cell signaling pathways for prostate cancer (PCa) development and crosstalks between themThe interaction of circulating androgens (T/DHT) with AR is critical for PCa growth
Paper: Prostate cancer: the need for biomarkers and new therapeutic targets . Juliana Felgueiras, et al. J Zhejiang Univ Sci B. 2014 Jan;15(1):16-42. PMC3891116, F2
Possible Homo sapiens genes, matched automatically to the figure's text: EGF, IGF1, PTEN, HIF1A, STAT3, FOXO1, KLK2, DDT, GSTT2, TRPV3, OAT, PYCR1, AR, IL6R, EGFR

Caption: Essential cell signaling pathways for prostate cancer (PCa) development and crosstalks between themThe interaction of circulating androgens (T/DHT) with AR is critical for PCa growth. Also, estrogens (E) and their corresponding receptors (ER) have a prominent role in prostate carcinogenesis, either by genomic or non-genomic actions. In advanced PCa, when the amount of available androgens is limited, other cytokines and growth factors promote synergic activities of AR. These molecules include TGF-β/BMPs, IL-6, EGF, IGF-1, VEGF, and FGF. Thus, androgen-responsive genes continue to be produced, although target genes differ between androgen-dependent and androgen-independent cells. In addition to their effects on the androgen pathway, these cell signals retain the ability to promote PCa overall survival, growth, and dissemination through alternative molecular targets. Grey arrows represent the androgen signaling in androgen-dependent PCa. Black arrows represent the prominent activated pathways in androgen-independent PCa. Dashed black arrows denote the crosslinks between cell signaling pathways. Black triangles symbolize up/down-regulation of molecules in PCa. Akt, protein kinase B; AR, androgen receptor; ARA55, androgen receptor associated protein 55; ARE, androgen response elements; BAG1L, Bcl-2-associated athanogene 1 long isoform; BMPs, bone morphogenetic proteins; BMPR, bone morphogenetic protein receptor; DDT, D-dopachrome tautomerase; DHT, dihydrotestosterone; D52, tumor protein D52; EGF, epidermal growth factor; EGFR, epidermal growth factor receptor; FGF, fibroblast growth factor; FGFR, fibroblast growth factor receptor; FOXO1, forkhead box protein O1; GSTT2, glutathione S-transferase θ 2; HIF1A, hypoxia-inducible factor 1-α; HSP, heat shock proteins; IGF-1, insulin-like growth factor 1; IGFBP, IGF binding proteins; IGFR, insulin-like growth factor receptor; IL-6, interleukin 6; IL6R, interleukin 6 receptor; JAK, Janus kinase; KLK2, kallikrein-related peptidase 2; MAPK, mitogen-activated protein kinase; MEK, upstream kinases of mitogen-activated protein kinases; OAT, ornithine aminotransferase; PKC-δ, protein kinase C δ; P13K, phosphatidylinositol 3 kinase; PPPs, phosphoprotein phosphatases; PSA, prostate-specific antigen; PYCR1, pyrroline-5-carboxylate reductase 1; STAT3, signal transducer and activator of transcription 3; T, testosterone; TGF-β, transforming growth factor-β; TβR, transforming growth factor-β receptors; TMPRSS2, transmembrane protease serine 2; TRPV3, transient receptor potential cation channel subfamily V member 3; VEGF, vascular endothelial growth factor; VEGFR, vascular endothelial growth factor receptor
